Reaction: H2O + SITSAVLQ-pNA <-> 4-Nitroaniline + SITSAVLQ (SABIO-RK)

SARS coronavirus: SARS coronavirus main proteinase (EC 3.4.22.69), 1a (P0C6U8), rep (P0C6X7), rep (P0C6X7), 1a (P0C6U8). Source: Steady-state and pre-steady-state kinetic evaluation of severe acute respiratory syndrome coronavirus (SARS-CoV) 3CLpro cysteine protease: development of an ion-pair model for catalysis (PMID 18237196).
  - SITSAVLQ-pNA + H2O => SITSAVLQ + 4-Nitroaniline; recombinant; pH 7, 22 °C; Km(SITSAVLQ-pNA) 0.000175 ± 1.6e-05 M, kcat/Km(SITSAVLQ-pNA) 5600 ± 200 M^-1 s^-1, kcat 0.98 ± 0.03 s^-1
SARS coronavirus: SARS coronavirus main proteinase (EC 3.4.22.69), rep (P0C6X7), 1a (P0C6U8), rep (P0C6X7), 1a (P0C6U8). Source: Steady-state and pre-steady-state kinetic evaluation of severe acute respiratory syndrome coronavirus (SARS-CoV) 3CLpro cysteine protease: development of an ion-pair model for catalysis (PMID 18237196).
  - SITSAVLQ-pNA + H2O => SITSAVLQ + 4-Nitroaniline; recombinant; pH 7, 22 °C; kcat/Km(SITSAVLQ-pNA) 4800 ± 200 M^-1 s^-1, Km(SITSAVLQ-pNA) 0.00018 ± 3e-05 M, kcat 0.86 ± 0.06 s^-1
  - H2O + SITSAVLQ-pNA => SITSAVLQ + 4-Nitroaniline